Causal activity model. Organism: Mus musculus.

1. miRNA binding, enabled by Socs3 [PMID 30294880]
   input: Mir409 [PMID 30294880]; Mir1896 [PMID 30294880]

2. activity of Mir1896 [PMID 30294880]
   part of: gene expression (occurs in astrocyte; input Socs3) [PMID 30294880]

3. activity of Mir409 [PMID 30294880]
   part of: gene expression (occurs in astrocyte; input Socs3) [PMID 30294880]

4. activity of Mir1896 [PMID 30294880]
   part of: protein phosphorylation (occurs in astrocyte; input Stat3) [PMID 30294880]

5. activity of Mir409 [PMID 30294880]
   part of: protein phosphorylation (occurs in astrocyte; input Stat3) [PMID 30294880]

6. activity of Mir1896 [PMID 30294880]
   part of: cellular response to interleukin-17 [PMID 30294880]

7. activity of Mir409 [PMID 30294880]
   part of: cellular response to interleukin-17 [PMID 30294880]

8. activity of Socs3 [PMID 30294880]
   part of: cellular response to interleukin-17 (occurs in astrocyte) [PMID 30294880]

9. activity of Stat3 [PMID 30294880]
   part of: cellular response to interleukin-17 (occurs in astrocyte) [PMID 30294880]

10. activity of Il1b [PMID 30294880]
   part of: cellular response to interleukin-17 (occurs in astrocyte) [PMID 30294880]

11. activity of Il6 [PMID 30294880]
   part of: cellular response to interleukin-17 (occurs in astrocyte) [PMID 30294880]

12. activity of Cxcl10 [PMID 30294880]
   part of: cellular response to interleukin-17 (occurs in astrocyte) [PMID 30294880]

13. activity of Ccl1 [PMID 30294880]
   part of: cellular response to interleukin-17 (occurs in astrocyte) [PMID 30294880]

14. activity of Cxcl1 [PMID 30294880]
   part of: cellular response to interleukin-17 (occurs in astrocyte) [PMID 30294880]

15. mRNA binding, enabled by Mir1896 [PMID 30294880]
   input: Socs3 [PMID 30294880]

16. mRNA binding, enabled by Mir409 [PMID 30294880]
   input: Socs3 [PMID 30294880]

17. activity of Mir1896 [PMID 30294880]
   part of: gene expression (input Socs3) [PMID 30294880]

18. activity of Mir409 [PMID 30294880]
   part of: gene expression (input Socs3) [PMID 30294880]

19. activity of Mir1896 [PMID 30294880]
   part of: cytokine production [PMID 30294880]

20. activity of Mir409 [PMID 30294880]
   part of: cytokine production [PMID 30294880]

Gene products: Ccl1, Cxcl1, Cxcl10, Il1b, Il6, Mir1896, Mir409, Socs3, Stat3

Model: PMID:30294880 mouse